Pathway: UDP-N-acetyl-alpha-D-glucosamine biosynthesis
Organism: Francisella philomiragia subsp. philomiragia (strain ATCC 25017 / CCUG 19701 / FSC 153 / O#319-036)

Class: Nucleotide-sugar biosynthesis

Sub-pathway: N-acetyl-alpha-D-glucosamine 1-phosphate from alpha-D-glucosamine 6-phosphate (route II)
Step 2 of 2: Bifunctional protein GlmU, gene glmU (Fphi_0366), UniProt B0TZM4, EC 2.7.7.23, 2.3.1.157
  alpha-D-glucosamine 1-phosphate + acetyl-CoA = N-acetyl-alpha-D-glucosamine 1-phosphate + CoA + H(+) [RHEA:13725]
  N-acetyl-alpha-D-glucosamine 1-phosphate + UTP + H(+) = UDP-N-acetyl-alpha-D-glucosamine + diphosphate [RHEA:13509]
  Cofactors: Mg(2+)
  Location: Cytoplasm
  Function: Catalyzes the last two sequential reactions in the de novo biosynthetic pathway for UDP-N-acetylglucosamine (UDP-GlcNAc). The C-terminal domain catalyzes the transfer of acetyl group from acetyl coenzyme A to glucosamine-1-phosphate (GlcN-1-P) to produce N-acetylglucosamine-1-phosphate (GlcNAc-1-P), which is converted into UDP-GlcNAc by the transfer of uridine 5-monophosphate (from uridine 5-triphosphate), a reaction catalyzed by the N-terminal domain.
  Evidence for the pathway: by sequence model

Sub-pathway: UDP-N-acetyl-alpha-D-glucosamine from N-acetyl-alpha-D-glucosamine 1-phosphate
Step 1 of 1: Bifunctional protein GlmU, gene glmU (Fphi_0366), UniProt B0TZM4, EC 2.7.7.23, 2.3.1.157
  alpha-D-glucosamine 1-phosphate + acetyl-CoA = N-acetyl-alpha-D-glucosamine 1-phosphate + CoA + H(+) [RHEA:13725]
  N-acetyl-alpha-D-glucosamine 1-phosphate + UTP + H(+) = UDP-N-acetyl-alpha-D-glucosamine + diphosphate [RHEA:13509]
  Cofactors: Mg(2+)
  Location: Cytoplasm
  Function: Catalyzes the last two sequential reactions in the de novo biosynthetic pathway for UDP-N-acetylglucosamine (UDP-GlcNAc). The C-terminal domain catalyzes the transfer of acetyl group from acetyl coenzyme A to glucosamine-1-phosphate (GlcN-1-P) to produce N-acetylglucosamine-1-phosphate (GlcNAc-1-P), which is converted into UDP-GlcNAc by the transfer of uridine 5-monophosphate (from uridine 5-triphosphate), a reaction catalyzed by the N-terminal domain.
  Evidence for the pathway: by sequence model
